Pathway: XMP biosynthesis via salvage pathway
Organism: Aliivibrio salmonicida (strain LFI1238) (Vibrio salmonicida (strain LFI1238))

Class: Purine metabolism

Sub-pathway: XMP from xanthine
Step 1 of 1: Xanthine-guanine phosphoribosyltransferase, gene gpt (VSAL_I0975), UniProt B6EIE9, EC 2.4.2.-, 2.4.2.22
  guanine + 5-phospho-alpha-D-ribose 1-diphosphate => GMP + diphosphate [RHEA:25424]
  xanthine + 5-phospho-alpha-D-ribose 1-diphosphate => XMP + diphosphate [RHEA:10800]
  hypoxanthine + 5-phospho-alpha-D-ribose 1-diphosphate => IMP + diphosphate [RHEA:17973]
  Cofactors: Mg(2+)
  Location: Cell inner membrane; Peripheral membrane protein
  Function: Purine salvage pathway enzyme that catalyzes the transfer of the ribosyl-5-phosphate group from 5-phospho-alpha-D-ribose 1-diphosphate (PRPP) to the N9 position of the 6-oxopurines guanine and xanthine to form the corresponding ribonucleotides GMP (guanosine 5'-monophosphate) and XMP (xanthosine 5'-monophosphate), with the release of PPi. To a lesser extent, also acts on hypoxanthine.
  Evidence for the pathway: by sequence model
